Angiopoietin-2-Thrombomodulin pair inhibiting Protein C activation (Human)
Organism: Homo sapiens
Type: Gene Ontology causal activity model

Activities in causal order:
1. receptor ligand activity, enabled by ANGPT2 [direct assay: PMID 29323190]
   input: THBD [PMID 29323190]
   occurs in: extracellular region [PMID 10218485]
   part of: positive regulation of coagulation [PMID 29323190]
   directly negatively regulates (-) step 2 (THBD signaling receptor activity) [direct assay: PMID 29323190]
2. signaling receptor activity, enabled by THBD [direct assay: PMID 10761923]
   input: PROC [PMID 26663133]
   occurs in: plasma membrane [PMID 17379830]
   part of: negative regulation of blood coagulation [PMID 10761923]
   provides input for step 3 (F2 serine-type endopeptidase activity) [direct assay: PMID 10761923]
3. serine-type endopeptidase activity, enabled by F2 [direct assay: PMID 12855810]
   input: PROC [PMID 1436107]
   occurs in: extracellular region [PMID 20421939]
   part of: negative regulation of blood coagulation [PMID 10761923]
   directly positively regulates (+) step 4 (PROC serine-type endopeptidase activity) [direct assay: PMID 12855810]
4. serine-type endopeptidase activity, enabled by PROC [mutant phenotype: PMID 25748729]
   input: F8 [PMID 6791548]; F5 [PMID 6791548]
   occurs in: extracellular region [PMID 14718574]
   part of: negative regulation of blood coagulation [PMID 15005336]

Gene products: ANGPT2, F2, F5, F8, PROC, THBD